PIK3R1
Organism: Homo sapiens

Complexes listed under this subunit:
- KIT, PIK3R1 [PDB; PDB:2iuh]
- CTLA4, PIK3R1 [PDB; PDB:7cio]
- PIK3R1 x2 [PDB; PDB:1pbw, PDB:3i5s]
- FYN, PIK3R1 [PDB; PDB:1azg, PDB:1a0n]
- CD28, PIK3R1 [PDB; PDB:5gji, PDB:5aul]
- PDGFRB x2, PIK3R1 x2 [PDB; PDB:1h9o, PDB:2iui]
- ARAF-PIK3R1 complex: ARAF, PIK3R1 [CORUM; PMID 10967104]
- CD19-VAV1-PIK3R1 complex: CD19, VAV1, PIK3R1 [CORUM, Compleat; PMID 7528218]
- Notch1-p56lck-PI3K complex: LCK, PIK3R1, NOTCH1 [CORUM, Compleat; PMID 14583609]
- EphA1 receptor signaling complex: LCK, EPHA1, PIK3R1, PTK2B [CORUM; PMID 17634955]
- PIK3R1, PIK3CB [ComplexPortal, Havugimana2012, KEGG-MEDICUS; PMID 24587488, 14755292, 26140278, 20379207]
- PDGFRA-PLC-gamma-1-PI3K-SHP-2 complex, PDGF stimulated: PDGFRA, PLCG1, PIK3R1, PTPN11 [CORUM, Compleat; PMID 8943348]
- p130Cas-ER-alpha-cSrc-kinase- PI3-kinase p85-subunit complex: ESR1, SRC, PIK3R1, BCAR1 [CORUM, Compleat; PMID 15020686]
- PI3K: PIK3R1 x2, PIK3CA x2 [CORUM, Compleat, ComplexPortal, KEGG-MEDICUS, PDB, SIGNOR; PMID 24587488, 14755292, 20379207, 18079394; PDB:5xgj, PDB:5itd, PDB:8sbc, PDB:4l1b, PDB:4l23, PDB:4waf, PDB:8ts7, PDB:8ts9]
- Phosphatidylinositol 3-kinase complex class IA, p110delta/p55alpha: PIK3CD, PIK3R1 [ComplexPortal, KEGG-MEDICUS, PDB; PMID 24587488, 14755292, 20379207; PDB:7lm2, PDB:6pyr, PDB:6pyu, PDB:5m6u, PDB:7lq1, PDB:5ubt, PDB:5vlr]